A KEGG ortholog group

Name of this ortholog: nose resistant to fluoxetine protein 5
KEGG ortholog K29049
Symbol: NRF5
